gamma-1,2,3,4,5,6-Hexachlorocyclohexane degradation pathway (EAWAG Biocatalysis/Biodegradation Database)

g-Hexachlorocyclohexane (g-HCH, BHC, lindane) is a halogenated organic insecticide that has been used worldwide for agriculture and public health. Because of its high toxicity and persistence in soil, the use of g-HCH has been prohibited in many countries. g-HCH is degraded rapidly under anaerobic conditions, but is considered extremely persistent in upland soil. Sphingomonas (formerly Pseudomonas) paucimobilis SS86 was isolated from an upland experimental field to which g-HCH was applied once a year for twelve years. The mutant of the strain SS86, named UT26, has nalidixic acid resistance as a genetic marker and utilizes g-HCH as a sole source of carbon and energy under aerobic conditions. The genes and enzymes involved in the g-HCH degradation pathway of S. paucimobilis UT26 have been investigated (Imai et al., 1991; Nagata et al., 1999, J. Ind. Microbiol. Biotechnol. 23: 380-390).
The cyanobacteria Anabeana sp. PCC7120 and Nostoc ellipsosporum have also been shown to metabolize lindane. A mixture of 1,2,4- and 1,2,3-trichlorobenzenes is produced (Kuritz and Wolk, 1995). These cyanobacteria do not have validly published names (J.P. Euzéby (2001) List of bacterial names with standing in nomenclature).
The absolute configuration of 2,4,5-Trichloro-2,5-cyclohexadiene-1-ol and 2,5-Dichloro-2,5-cyclohexadiene-1,4-diol have not yet been determined. The biodegradation pathway for beta-hexachlorocyclohexane is found elsewhere.
Organisms known to start this pathway: Anabaena sp. PCC7120; Nostoc ellipsosporum; Sphingomonas paucimobilis UT26.

Reactions in order from the starting compound:
1. gamma-hexachlorocyclohexane dehydrochlorinase (EC 4.5.1.-): gamma-Hexachlorocyclohexane (Cl[C@H]1[C@H](Cl)[C@@H](Cl)[C@@H](Cl)[C@H](Cl)[C@H]1Cl) => 1,3(R),4(S),5(S),6(R)-Pentachlorocyclohexene (Cl[C@@H]1C=C(Cl)[C@H](Cl)[C@@H](Cl)[C@H]1Cl) + HCl; reference: Nagata Y, Imai R, Sakai A, Fukuda M, Yano K, Takagi M. Biosci Biotechnol Biochem (1993) 57(5): 703-9.
2. gamma-hexachlorocyclohexane dehydrochlorinase (EC 4.5.1.-): 1,3(R),4(S),5(S),6(R)-Pentachlorocyclohexene (Cl[C@@H]1C=C(Cl)[C@H](Cl)[C@@H](Cl)[C@H]1Cl) => 1,3(R),4,6(R)-Tetrachloro-1,4-cyclohexadiene (Cl[C@@H]1C=C(Cl)[C@H](Cl)C=C1Cl) + HCl; reference: Thomas JC, Berger F, Jacquier M, Bernillon D, Baud-Grasset F, Truffaut N, Normand P, Vogel TM, Simonet P. J Bacteriol (1996) 178(20): 6049-55.
3. no enzyme named: 1,3(R),4(S),5(S),6(R)-Pentachlorocyclohexene (Cl[C@@H]1C=C(Cl)[C@H](Cl)[C@@H](Cl)[C@H]1Cl) => 1,2,3-Trichlorobenzene + 2HCl; reference: Kuritz T, Bocanera LV, Rivera NS. J Bacteriol (1997) 179(10): 3368-70.
4. no enzyme named: 1,3(R),4(S),5(S),6(R)-Pentachlorocyclohexene (Cl[C@@H]1C=C(Cl)[C@H](Cl)[C@@H](Cl)[C@H]1Cl) => 1,2,4-Trichlorobenzene (Clc1ccc(Cl)c(Cl)c1) + 2HCl; reference: Kuritz T, Bocanera LV, Rivera NS. J Bacteriol (1997) 179(10): 3368-70.
5. haloalkane dehalogenase (EC 3.8.1.5): 1,3(R),4,6(R)-Tetrachloro-1,4-cyclohexadiene (Cl[C@@H]1C=C(Cl)[C@H](Cl)C=C1Cl) + H2O => 2,4,5-Trichloro-2,5-cyclohexadiene-1-ol (OC1C=C(Cl)C(Cl)C=C1Cl) + HCl; reference: Nagata Y, Miyauchi K, Damborsky J, Manova K, Ansorgova A, Takagi M. Appl Environ Microbiol (1997) 63(9): 3707-10.
6. no enzyme named: 1,3(R),4,6(R)-Tetrachloro-1,4-cyclohexadiene (Cl[C@@H]1C=C(Cl)[C@H](Cl)C=C1Cl) => 1,2,4-Trichlorobenzene (Clc1ccc(Cl)c(Cl)c1) + HCl; reference: Nagata Y, Nariya T, Ohtomo R, Fukuda M, Yano K, Takagi M. J Bacteriol (1993) 175(20): 6403-10.
7. haloalkane dehalogenase (EC 3.8.1.5): 2,4,5-Trichloro-2,5-cyclohexadiene-1-ol (OC1C=C(Cl)C(Cl)C=C1Cl) + H2O => 2,5-Dichloro-2,5-cyclohexadiene-1,4-diol (OC1C=C(Cl)C(O)C=C1Cl) + HCl; reference: Nagata Y, Miyauchi K, Damborsky J, Manova K, Ansorgova A, Takagi M. Appl Environ Microbiol (1997) 63(9): 3707-10.
8. no enzyme named: 2,4,5-Trichloro-2,5-cyclohexadiene-1-ol (OC1C=C(Cl)C(Cl)C=C1Cl) => 2,5-Dichlorophenol + HCl; reference: Miyauchi K, Suh SK, Nagata Y, Takagi M. J Bacteriol (1998) 180(6): 1354-9.
9. 2,5-dichloro-2,5-cyclohexadiene-1,4-diol dehydrogenase (EC 1.3.1.-): 2,5-Dichloro-2,5-cyclohexadiene-1,4-diol (OC1C=C(Cl)C(O)C=C1Cl) + NAD+ => 2,5-Dichlorohydroquinone (Oc1cc(Cl)c(O)cc1Cl) + NADH + H+; rule bt0214: 2,5-Cyclohexadiene-1,4-diol derivative to 1,4-Benzenediol derivative; reference: Nagata Y, Ohtomo R, Miyauchi K, Fukuda M, Yano K, Takagi M. J Bacteriol (1994) 176(11): 3117-25.
10. 2,5-dichlorohydroquinone reductive dechlorinase (EC 1.97.1.-): 2,5-Dichlorohydroquinone (Oc1cc(Cl)c(O)cc1Cl) + 2H+ + 2e- => Chlorohydroquinone (Oc1ccc(O)c(Cl)c1) + HCl; rule bt0029: organoHalide to RH; reference: Miyauchi K, Suh SK, Nagata Y, Takagi M. J Bacteriol (1998) 180(6): 1354-9.
11. 2,5-dichlorohydroquinone reductive dechlorinase (EC 1.97.1.-): Chlorohydroquinone (Oc1ccc(O)c(Cl)c1) + 2H+ + 2e- => Hydroquinone (Oc1ccc(O)cc1) + HCl; rule bt0029: organoHalide to RH; reference: Miyauchi K, Suh SK, Nagata Y, Takagi M. J Bacteriol (1998) 180(6): 1354-9.

Text map:
     gamma-Hexachlorocyclohexane (g-HCH)
        Sphingomonas paucimobilis UT26
           Anabaena sp. PCC7120
           Nostoc ellipsosporum
                     |
                     |                              1,2,3-Trichlorobenzene
                     | g-HCH dehydrochlorinase                ^
                     |                                        |
                     |                                        | C
                     v             Anabaena sp. PCC7120       ^
          1,3(R),4(S),5(S),6(R)-   Nostoc ellipsosporum       |
          Pentachlorocyclohexene -----------------------------+
                 (g-PCCH)                                     |
                     |                                        |
                     |                                        v D
                     | g-HCH dehydrochlorinase                |
                     |                                        |
                     |                                        |
                     v                       A                v
          1,3(R),4,6(R)-Tetrachloro-1,4-  ------>   1,2,4-Trichlorobenzene
            cyclohexadiene (1,4-TCDN)                    (1,2,4-TCB)
                     |                                        |
                     |                                        |
                     | 1,4-TCDN halidohydrolase               v
                     |                             to the 1,2,4-TCB Pathway
                     |
                     v                       B
           2,4,5-Trichloro-2,5-           ------>     2,5-Dichlorophenol
     cyclohexadiene-1-ol (2,4,5-DNOL)                     (2,5-DCP)
                     |
                     |
                     | 1,4-TCDN halidohydrolase
                     |
                     |
                     v
      2,5-Dichloro-2,5-cyclohexadiene
            -1,4-diol (2,5-DDOL)
                     |
                     |
                     | 2,5-DDOL dehydrogenase
                     |
                     |
                     v
         2,5-Dichlorohydroquinone      ------>     to the 2,4,5-T Pathway
                (2,5-DCHQ)
                     |
                     |
                     | 2,5-DCHQ reductive dehalogenase
                     |
                     |
                     v
           Chlorohydroquinone (CHQ)
                     |
                     |
                     | 2,5-DCHQ reductive dehalogenase
                     |
                     |
                     v
             Hydroquinone (HQ)
                     |
                     |
                     |
                     |
                     |
                     v
                  to the
           4-Nitrophenol Pathway